Graphical representation of the Kynurenine pathway
First 4D-QSAR Study of Human Kynurenine 3 Monooxygenase
(hKMO) Inhibitors: Integrating Chemical Space Networks and an Explainable
Artificial Intelligence Platform for Neurodegenerative Disease Drug
Discovery. Sk. Abdul Amin, et al. ACS Omega. 2025 Aug 29;10(35). PMC12423829, F1

Graphical representation of the Kynurenine pathway. Kynurenine 3-monooxygenase (KMO) increases neurotoxicity by converting kynurenine into 3-hydroxykynurenine (3-HK) and quinolinic acid (QA)both linked to oxidative stress and neuronal damage. KMO activity also reduces the neuroprotective kynurenic acid (KYNA). This dual action makes KMO a vital therapeutic target in several disease conditions (as depicted in cyan boxes)
